Neuron projection morphogenesis enabled by slc6a7 Drer
Organism: Danio rerio
Type: Gene Ontology causal activity model
Gene products: slc6a7

Activities:
1. activity of slc6a7 [mutant phenotype: PMID 35876425]
   is causally upstream of or within neuron projection morphogenesis [mutant phenotype: PMID 35876425]